Adenosine affects the B cell receptor pathway
Adenosine-producing regulatory B cells in head and neck cancer. Sandra S. Jeske, et al. Cancer Immunol Immunother. 2020;69(7):1205-1216. PMC7303082, F6

Adenosine affects the B cell receptor pathway. In B effector cells, binding of the antigen α-µ-F(ab’)2 to the BCR induces Syk and PIP3 activation supported by PI3K signaling. PIP3 recruits BTK, inducing auto-phosphorylation. The activated BTK activates PLCγ2 and IP3, binding to the endoplasmatic reticulum (ER), which secrets Ca2+. On Breg cells, extracellular ADO is produced by hydrolysis of ATP by the ectonucleotidases CD39 and CD73. ADO binds to different ADO receptors, downregulating the auto-phosphorylation of BTK and the Ca2+ influx in CD73neg B cells. In Breg cells, no BTK phosphorylation was found upon binding of the antigen α-µ-F(ab’)2

Candidate Homo sapiens genes, from OCR of the figure and alias matching: SYK, PLCG2, BTK, ADO
Candidate Mus musculus genes, from OCR of the figure and alias matching: Syk, Plcg2, Btk, Ado
